Caption: Both G protein-coupled receptor- and nitric oxide-mediated intracellular signaling pathways are involved in changes in the contraction or relaxation of bladder smooth muscle. Grey symbols () indicate signaling pathway differences between normal and DM rats. Phospholipase C generates the intracellular second messenger IP3 from the membrane lipid PIP2. IP3 then induces Ca2+ release and the released Ca2+ binds to calmodulin. Ca2+/calmodulin activates MLCK, which phosphorylates myosin light chain, thus leading to contraction. In bladder smooth muscles from DM rats, changes in G protein-coupled receptor-mediated phospholipase C signaling affects IP3-dependent Ca2+ release and changes in PDE5 affect contraction or relaxation. These factors are expected to result in a decrease in bladder contractility. DM, diabetes mellitus; EFS, electrical field stimulation; PIP2, phosphatidylinositol 4,5-bisphosphate; PLC, phospholipase C; DAG, diacylglycerol; IP3, inositol trisphosphate; CaM, calmodulin; MLCK, myosin light chain kinase; MLC-P, myosin light chain phosphatase; NO, nitric oxide; PKG, protein kinase G; PDE5, phosphodiesterase 5.
Paper: The change of signaling pathway on the electrical stimulated contraction in streptozotocin-induced bladder dysfunction of rats. Jong Soo Han, et al. Korean J Physiol Pharmacol. 2018 Sep;22(5):577-584. PMC6115354, Fig. 8
Pathway figure: Change of signaling pathway on the electrical stimulated contraction in streptozotocin-induced bladder dysfunction of rats
